MNXR155517: Diacylglycerol acylhydrolase (18:2(9Z,12Z)/14:0)

Reaction: 1,2-Diacyl-sn-glycerol(18:2(9Z,12Z)/14:0) (MNXM1091551) + H2O (WATER) = 1-acylglycerol (18:2(9Z,12Z)) (MNXM1093335) + tetradecanoate (MNXM314)
Not balanced or not checked.
Compounds:
- 1,2-Diacyl-sn-glycerol(18:2(9Z,12Z)/14:0) (MNXM1091551; biggM:12dgr182n6140)
- H2O (WATER; mnx:WATER), H2O, charge 0, SMILES [H]O[H]
- 1-acylglycerol (18:2(9Z,12Z)) (MNXM1093335; biggM:mag182n6)
- tetradecanoate (MNXM314; chebi:30807), C14H27O2, charge -1, SMILES CCCCCCCCCCCCCC(=O)[O-]

The same reaction in each source database:
- BiGG DAGAH_LNA_MYRS_c (Diacylglycerol acylhydrolase (18:2(9Z,12Z)/14:0)): H+ + Tetradecanoate (n-C14:0) + 1-acylglycerol (18:2(9Z,12Z)) = H2O H2O + 1,2-Diacyl-sn-glycerol(18:2(9Z,12Z)/14:0)
